Reaction: glycyl-DL-phenylalanine (MNXM739788) + L-tryptophan (MNXM741553) = Tryptophanyl-Glycyl-Phenylalanine (MNXM744935) + H2O (WATER)
Mass and charge balanced.
Compounds:
- glycyl-DL-phenylalanine (MNXM739788; chebi:137014), C11H14N2O3, charge 0, SMILES NCC(=O)NC(CC1=CC=CC=C1)C(=O)O
- L-tryptophan (MNXM741553; chebi:57912), C11H12N2O2, charge 0, SMILES [NH3+][C@@H](CC1=CNC2=C1C=CC=C2)C(=O)[O-]
- Tryptophanyl-Glycyl-Phenylalanine (MNXM744935; biggM:trpglyphe), C22H24N4O4, charge 0, SMILES N[C@H](CC1=CNC2=C1C=CC=C2)C(=O)NCC(=O)N[C@H](CC1=CC=CC=C1)C(=O)O
- H2O (WATER; mnx:WATER), H2O, charge 0, SMILES [H]O[H]

The same reaction in each source database:
- BiGG: H2O H2O + Tryptophanyl-Glycyl-Phenylalanine = L-Tryptophan + Glycylphenylalanine
- VMH: L-tryptophan + Glycylphenylalanine => Water + Tryptophanyl-Glycyl-Phenylalanine

Names: Metabolism (Formation/Degradation) of TrpGlyPhe

Source identifiers: BiGG TRPGLYPHEr, VMH TRPGLYPHEr
MetaNetX MNXR163065
